Reaction: H2O + N-Formyl-Nle-Asp-NH2 <-> Formate + Nle-Asp-NH2 (SABIO-RK)
MetaNetX Reaction: MNXR131985

Arabidopsis thaliana: peptide deformylase (EC 3.5.1.88), PDF1B (Q9FUZ2). Source: Distinctive features of the two classes of eukaryotic peptide deformylases (PMID 11733990).
  - N-Formyl-Nle-Asp-NH2 + H2O => Formate + Nle-Asp-NH2; cofactor Ni2+; rate law Michaelis-Menten; recombinant; pH 7.5, 37 °C; kcat 6.4 ± 1.2 s^-1, Km(N-Formyl-Nle-Asp-NH2) 0.001 ± 0.0003 M
Arabidopsis thaliana: peptide deformylase (EC 3.5.1.88), PDF1A (Q9FV53). Source: Distinctive features of the two classes of eukaryotic peptide deformylases (PMID 11733990).
  - H2O + N-Formyl-Nle-Asp-NH2 => Formate + Nle-Asp-NH2; cofactor Zn2+; rate law Michaelis-Menten; recombinant; pH 7.5, 37 °C; kcat 0.4 ± 0.1 s^-1, Km(N-Formyl-Nle-Asp-NH2) 0.00074 ± 0.0002 M